Listeria monocytogenes 10403S: enzymatic reactions outside pathways, EC 5.2

Source: 10403s_RastCyc

Reactions:
- a [protein]-L-proline (ω = 180) <=> a [protein]-L-proline (ω = 0) (EC 5.2.1.8; PEPTIDYLPROLYL-ISOMERASE-RXN)
   enzyme: FIG000286: Cell division trigger factor (EC 5.2.1.8), encoded by LMRG_00716
   enzyme: FIG005116: Peptidyl-prolyl cis-trans isomerase (EC 5.2.1.8), encoded by LMRG_02721
   enzyme: Foldase protein PrsA precursor (EC 5.2.1.8) @ Foldase clustered with pyrimidine conversion, encoded by LMRG_01613
   enzyme: FIG049336: Foldase protein PrsA precursor (EC 5.2.1.8), encoded by LMRG_00896
